RPS2: innate immunity interactions
Curated in InnateDB. Organism: Homo sapiens.

RNF2 interacts with RPS2 (physical association). anti bait coimmunoprecipitation, epithelial cell, prostate gland, PMID 24457600; affinity chromatography technology, PMID 24457600